Pathway: acetyl-CoA biosynthesis
Organism: Streptococcus pyogenes serotype M28 (strain MGAS6180)

Class: Metabolic intermediate biosynthesis

Sub-pathway: acetyl-CoA from acetate
Step 1 of 2: Acetate kinase, gene ackA (M28_Spy0092), UniProt Q48VQ0, EC 2.7.2.1
  acetate + ATP = acetyl phosphate + ADP [RHEA:11352]
  Cofactors: Mg(2+), Mn(2+)
  Location: Cytoplasm
  Function: Catalyzes the formation of acetyl phosphate from acetate and ATP. Can also catalyze the reverse reaction.
  Evidence for the pathway: by sequence model
